SHC-mediated cascade:FGFR4

Organism: Homo sapiens
Source: Reactome R-HSA-5654719

Part of: Downstream signaling of activated FGFR4

The exact role of SHC1 in FGFR signaling remains unclear. Numerous studies have shown that the p46 and p52 isoforms of SHC1 are phosphorylated in response to FGF stimulation, but direct interaction with the receptor has not been demonstrated. Co-precipitation of p46 and p52 with the FGFR2 IIIc receptor has been reported, but this interaction is thought to be indirect, possibly mediated by SRC. Consistent with this, co-precipitation of SHC1 and FGFR1 IIIc is seen in mammalian cells expressing v-SRC. The p66 isoform of SHC1 has also been co-precipitated with FGFR3, but this occurs independently of receptor stimulation, and the p66 isoform not been shown to undergo FGF-dependent phosphorylation. SHC1 has been shown to associate with GRB2 and SOS1 in response to FGF stimulation, suggesting that the recruitment of SHC1 may contribute to activation of the MAPK cascade downstream of FGFR.
References, PMID: 18840094, 15863030, 9045692, 9480847, 7559490, 8264585

Steps in order:

1. Activated FGFR4 binds SHC1
Although a role for SHC1 in FGF signalling has been implicated in many studies, it is not clear that SHC1 interacts directly with the receptor.
Reaction: SHC1 p46,p52 [cytosol] + Activated FGFR4 [plasma membrane] -> Activated FGFR4:SHC1 [plasma membrane]
Where:
  SHC1 p46,p52 = any of SHC1-3, SHC1-2
  Activated FGFR4 = any of Activated FGFR4 homodimer, Activated FGFR4 bound to FGF19:BetaKlotho
  Activated FGFR4 homodimer = complex of 2 FGFR4-binding FGFs, 2 p-5Y-FGFR4, HS
  FGFR4-binding FGFs = any of FGF1, FGF2(143-288), FGF4, FGF6, FGF8-1, FGF9, FGF16, FGF17-1, FGF18, FGF19, FGF20, GalNAc-T178-FGF23(25-251)
  GalNAc-T178-FGF23(25-251): with O-(N-acetylamino)galactosyl-L-threonine at 178
  p-5Y-FGFR4: with O4'-phospho-L-tyrosine at 643, O4'-phospho-L-tyrosine at 642, O4'-phospho-L-tyrosine at 719, O4'-phospho-L-tyrosine at 754, O4'-phospho-L-tyrosine at 764
  HS = heparan sulfate
  Activated FGFR4 bound to FGF19:BetaKlotho = complex of 2 KLB, 2 FGF19, 2 p-5Y-FGFR4
  Activated FGFR4:SHC1 = complex of SHC1 p46,p52, Activated FGFR4
References, PMID: 18840094, 9045692, 9480847, 7559490
Follows, from another pathway: Autocatalytic phosphorylation of FGFR4 (in FGFR4 ligand binding and activation); Autocatalytic phosphorylation of BetaKlotho-bound FGFR4 (in betaKlotho-mediated ligand binding)
Next: step 2

2. Activated FGFR4 phosphorylates SHC1
The p46 and p53 isoforms of SHC1 have been shown to be phosphorylated upon FGF stimulation. Three consensus RTK phosphoryation sites are present in SHC1, although phosphorylation of these specific tyrosine residues has not been explicitly demonstrated in response to FGF stimulation. In contrast, the p66 isoform of SHC1 does not appear to undergo FGF-dependent phosphorylation.
Reaction: Activated FGFR4:SHC1 [plasma membrane] + 3 ATP [cytosol] -> 3 ADP [cytosol] + Activated FGFR4:pY-SHC1 [plasma membrane]
Enzyme or catalyst: Activated FGFR4:SHC1 [plasma membrane], protein tyrosine kinase activity (EC 2.7.10.2)
Where:
  Activated FGFR4:pY-SHC1 = complex of p-SHC1 p46,p52, Activated FGFR4
  p-SHC1 p46,p52 = any of p-Y194,Y195,Y272-SHC1-3, p-Y239,Y240,Y317-SHC1-2
  p-Y194,Y195,Y272-SHC1-3: with O4'-phospho-L-tyrosine at 194, O4'-phospho-L-tyrosine at 195, O4'-phospho-L-tyrosine at 272
  p-Y239,Y240,Y317-SHC1-2: with O4'-phospho-L-tyrosine at 239, O4'-phospho-L-tyrosine at 240, O4'-phospho-L-tyrosine at 317
References, PMID: 18840094, 9045692, 7559490, 8264585
Next: step 3

3. Activated FGFR4:p-SHC1 binds GRB2:SOS1
Phosphorylated SHC1 links FGFR to Grb2 (Klint et al. 1995) leading to the formation of a signaling complex including Shc, Grb2 and Sos. Transformation of NIH 3T3 cells with v-Src produced a strong constitutive association of FGFR1 with Shc, Grb2 and Sos (Curto et al. 1998) suggesting Src involvement. Recruitment of Grb2-Sos links FGFR to the Ras pathway.
Reaction: GRB2-1:SOS1 [cytosol] + Activated FGFR4:pY-SHC1 [plasma membrane] -> Activated FGFR4:pY-SHC1:GRB2:SOS1 [plasma membrane]
Where:
  GRB2-1:SOS1 = complex of GRB2-1, SOS1
  Activated FGFR4:pY-SHC1:GRB2:SOS1 = complex of GRB2-1:SOS1, Activated FGFR4:pY-SHC1
References, PMID: 9045692, 9480847, 7559490
Next: step 4
Leads on, in another pathway, to: RAS GEFs promote RAS nucleotide exchange (in RAF/MAP kinase cascade)

4. Activated FGFR4:p-SHC1:GRB2:SOS1 activates RAS nucleotide exchange
SOS, recruited by GRB2:p-FRS2 to activated FGFR, activates RAS nucleotide exchange from the inactive GDP-bound to the active GTP-bound state.
Reaction: p21 RAS:GDP [plasma membrane] + GTP [cytosol] -> GDP [cytosol] + p21 RAS:GTP [plasma membrane]
Enzyme or catalyst: Activated FGFR4:pY-SHC1:GRB2:SOS1 [plasma membrane], guanyl-nucleotide exchange factor activity
Where:
  p21 RAS:GDP = complex of GDP, mature p21 RAS
  mature p21 RAS = any of S-Farn-Me-PalmS KRAS4A, S-Farn-Me PalmS NRAS, S-Farn-Me-2xPalmS HRAS, S-Farn-Me KRAS4B
  S-Farn-Me-PalmS KRAS4A: with S-farnesyl-L-cysteine methyl ester at 186, S-palmitoyl-L-cysteine at 180
  S-Farn-Me PalmS NRAS: with S-farnesyl-L-cysteine methyl ester at 186, S-palmitoyl-L-cysteine at 181
  S-Farn-Me-2xPalmS HRAS: with S-farnesyl-L-cysteine methyl ester at 186, S-palmitoyl-L-cysteine at 181, S-palmitoyl-L-cysteine at 184
  S-Farn-Me KRAS4B: with S-farnesyl-L-cysteine methyl ester at 185
  p21 RAS:GTP = complex of GTP, mature p21 RAS
References, PMID: 8493579

Participating genes (20): FGF1, FGF16, FGF17, FGF18, FGF19, FGF2, FGF20, FGF23, FGF4, FGF6, FGF8, FGF9, FGFR4, GRB2, HRAS, KLB, KRAS, NRAS, SHC1, SOS1